ArgR - Shewanellaceae
Shewanellaceae, RegPrecise 3

Biological process: Arginine degradation; Arginine biosynthesis
Effector: Arginine
Regulator family: ArgR
Regulator type: Transcription factor
Regulation mode: repressor (activator)
Genomes: Shewanella sp MR-4 (38 genes); Shewanella sp MR-7 (43 genes); Shewanella sp ANA-3 (41 genes); Shewanella oneidensis MR-1 (39 genes); Shewanella piezotolerans WP3 (37 genes); Shewanella denitrificans OS217 (25 genes); Shewanella frigidimarina NCIMB 400 (38 genes); Shewanella putrefaciens CN-32 (40 genes); Shewanella loihica PV-4 (35 genes); Shewanella baltica OS155 (37 genes); Shewanella amazonensis SB2B (42 genes); Shewanella sp W3-18-1 (41 genes); Shewanella woodyi ATCC 51908 (38 genes); Shewanella pealeana ATCC 700345 (34 genes); Shewanella sediminis HAW-EB3 (31 genes); Shewanella halifaxensis HAW-EB4 (32 genes)
Most common sites: ACTGTTTATCAATACAGT, TTTGCAATAAAAATCACT, AGTCACTTTTTAATCAAA, AATGAAAATAAATTCAGG, AATGCATTTGCAATCAAC, CGTGATTATTAAATCACA

Regulated gene orthologs, most conserved first:
- argW (Predicted arginine uptake transporter, COG3314 family): 16 of 16 genomes (Shewmr4_1058, Shewmr7_1129, Shewana3_1062, SO_1245, swp_1256, Sden_1037, Sfri_1012, Sputcn32_2808, Shew_2790, Sbal_3205, Sama_0994, Sputw3181_1204, Swoo_3520, Spea_3024, Ssed_3353, Shal_3114)
- astC (Acetylornithine aminotransferase (EC 2.6.1.11) / N-succinyl-L,L-diaminopimelate aminotransferase (EC 2.6.1.17) / Succinylornithine transaminase (EC 2.6.1.81)): 16 of 16 genomes (Shewmr4_0611, Shewmr7_3419, Shewana3_0610, SO_0617, swp_0747, Sden_3193, Sfri_3299, Sputcn32_0645, Shew_0578, Sbal_0571, Sama_3011, Sputw3181_3529, Swoo_0655, Spea_3516, Ssed_0809, Shal_3610)
- astA (Arginine N-succinyltransferase (EC 2.3.1.109)): 16 of 16 genomes (Shewmr4_0612, Shewmr7_3418, Shewana3_0611, SO_0618, swp_0748, Sden_3192, Sfri_3298, Sputcn32_0646, Shew_0579, Sbal_0572, Sama_3010, Sputw3181_3528, Swoo_0656, Spea_3515, Ssed_0810, Shal_3609)
- astD (Succinylglutamic semialdehyde dehydrogenase (EC 1.2.1.71)): 16 of 16 genomes (Shewmr4_0613, Shewmr7_3417, Shewana3_0612, SO_0619, swp_0749, Sden_3191, Sfri_3297, Sputcn32_0647, Shew_0580, Sbal_0573, Sama_3009, Sputw3181_3527, Swoo_0657, Spea_3514, Ssed_0811, Shal_3608)
- argB (Acetylglutamate kinase (EC 2.7.2.8)): 16 of 16 genomes (Shewmr4_3708, Shewmr7_0237, Shewana3_3904, SO_0276, swp_2056, Sden_0251, Sfri_0192, Sputcn32_3716, Shew_0203, Sbal_4123, Sama_0257, Sputw3181_3859, Swoo_0330, Spea_0228, Ssed_4275, Shal_4092)
- argF (Ornithine carbamoyltransferase (EC 2.1.3.3)): 16 of 16 genomes (Shewmr4_3707, Shewmr7_0238, Shewana3_3903, SO_0277, swp_2057, Sden_0252, Sfri_0193, Sputcn32_3715, Shew_0204, Sbal_4122, Sama_0258, Sputw3181_3858, Swoo_0331, Spea_0229, Ssed_4274, Shal_4091)
- argG (Argininosuccinate synthase (EC 6.3.4.5)): 16 of 16 genomes (Shewmr4_3706, Shewmr7_0239, Shewana3_3902, SO_0278, swp_2058, Sden_0253, Sfri_0194, Sputcn32_3714, Shew_0205, Sbal_4121, Sama_0259, Sputw3181_3857, Swoo_0332, Spea_0230, Ssed_4273, Shal_4090)
- argH (Argininosuccinate lyase (EC 4.3.2.1)): 16 of 16 genomes (Shewmr4_3705, Shewmr7_0240, Shewana3_3901, SO_0279, swp_2059, Sden_0254, Sfri_0195, Sputcn32_3713, Shew_0206, Sbal_4120, Sama_0260, Sputw3181_3856, Swoo_0333, Spea_0231, Ssed_4272, Shal_4089)
- argA (N-acetylglutamate synthase (EC 2.3.1.1)): 16 of 16 genomes (Shewmr4_3594, Shewmr7_0362, Shewana3_3767, SO_4245, swp_2207, Sden_0329, Sfri_3825, Sputcn32_0465, Shew_3478, Sbal_0380, Sama_0330, Sputw3181_0368, Swoo_4558, Spea_3834, Ssed_0388, Shal_0432)
- argR (Arginine metabolism transcriptional regulator ArgR): 16 of 16 genomes (Shewmr4_3340, Shewmr7_0613, Shewana3_3510, SO_0769, swp_4101, Sden_0825, Sfri_0640, Sputcn32_3220, Shew_0866, Sbal_0608, Sama_0671, Sputw3181_0721, Swoo_1001, Spea_0849, Ssed_0951, Shal_0902)
- argC (N-acetyl-gamma-glutamyl-phosphate reductase (EC 1.2.1.38)): 15 of 16 genomes (Shewmr4_3709, Shewmr7_0236, Shewana3_3905, SO_0275, swp_2055, Sden_0250, Sputcn32_3717, Shew_0202, Sbal_4124, Sama_0256, Sputw3181_3860, Swoo_0329, Spea_0227, Ssed_4276, Shal_4093)
- SO0620 (Conserved hypothetical protein): 15 of 16 genomes (Shewmr4_0614, Shewmr7_3416, Shewana3_0613, SO_0620, swp_0750, Sfri_3296, Sputcn32_0648, Shew_0581, Sbal_0574, Sama_3008, Sputw3181_3526, Swoo_0658, Spea_3513, Ssed_0812, Shal_3607)
- gltB (Glutamate synthase [NADPH] large chain (EC 1.4.1.13)): 15 of 16 genomes (Shewmr4_2872, Shewmr7_2954, Shewana3_3050, SO_1325, swp_3803, Sden_2790, Sfri_2951, Sputcn32_1136, Shew_1032, Sbal_1178, Sama_0857, Sputw3181_3028, Swoo_1221, Spea_1013, Shal_1061)
- gltD (Glutamate synthase [NADPH] small chain (EC 1.4.1.13)): 15 of 16 genomes (Shewmr4_2873, Shewmr7_2955, Shewana3_3051, SO_1324, swp_3804, Sden_2791, Sfri_2952, Sputcn32_1135, Shew_1031, Sbal_1177, Sama_0856, Sputw3181_3029, Swoo_1220, Spea_1012, Shal_1060)
- astB (Succinylarginine dihydrolase (EC 3.5.3.23)): 14 of 16 genomes (Shewmr4_1584, Shewmr7_1659, Shewana3_1728, SO_2706, swp_1743, Sden_2329, Sfri_2479, Sputcn32_2251, Sbal_2497, Sama_1321, Sputw3181_1757, Swoo_1802, Spea_1534, Shal_1604)
- SO3392 (NADH-dependent flavin oxidoreductase, Oye family): 14 of 16 genomes (Shewmr4_1158, Shewmr7_1229, Shewana3_1159, SO_3392, swp_0975, Sden_1230, Sfri_1089, Sputcn32_2720, Shew_3098, Sbal_1249, Sama_2407, Sputw3181_1292, Swoo_4055, Ssed_3644)
- omp(Arg) (TonB-dependent receptor): 14 of 16 genomes (Shewmr4_1903, Shewmr7_2075, Shewana3_1958, SO_2427, swp_2362, Sfri_2416, Sputcn32_1940, Shew_2074, Sbal_2044, Sama_1838, Sputw3181_2068, Swoo_2565, Spea_2361, Ssed_2036)
- ilvG (Acetolactate synthase large subunit (EC 2.2.1.6)): 14 of 16 genomes (Shewmr4_0362, Shewmr7_3664, Shewana3_0356, SO_4347, swp_0359, Sden_3414, Sfri_0422, Sputcn32_3614, Shew_0289, Sama_3281, Sputw3181_3754, Swoo_0442, Spea_0345, Shal_3944)
- ilvM (Acetolactate synthase small subunit (EC 2.2.1.6)): 14 of 16 genomes (Shewmr4_0363, Shewmr7_3663, Shewana3_0357, SO_4346, swp_0360, Sden_3413, Sfri_0423, Sputcn32_3613, Shew_0290, Sama_3280, Sputw3181_3753, Swoo_0443, Spea_0346, Shal_3943)
- ilvD (Dihydroxy-acid dehydratase (EC 4.2.1.9)): 14 of 16 genomes (Shewmr4_0364, Shewmr7_3662, Shewana3_0358, SO_4345, swp_0362, Sden_3412, Sfri_0424, Sputcn32_3612, Shew_0292, Sama_3279, Sputw3181_3752, Swoo_0445, Spea_0348, Shal_3941)
- ilvA (Threonine dehydratase biosynthetic (EC 4.3.1.19)): 14 of 16 genomes (Shewmr4_0365, Shewmr7_3661, Shewana3_0359, SO_4344, swp_0363, Sden_3411, Sfri_0425, Sputcn32_3611, Shew_0293, Sama_3278, Sputw3181_3751, Swoo_0446, Spea_0349, Shal_3940)
- recN (DNA repair protein RecN): 12 of 16 genomes (Shewmr4_1104, Shewmr7_1170, Shewana3_1104, SO_3462, Sden_1151, Sfri_1043, Sputcn32_2771, Shew_1196, Sbal_3153, Sama_1026, Sputw3181_1241, Ssed_1281)
- potF (Putrescine ABC transporter, substrate-binding protein (TC 3.A.1.11.2)): 12 of 16 genomes (Shewmr4_2918, Shewmr7_3000, Shewana3_3097, SO_1270, Sden_3031, Sfri_3009, Sputcn32_1094, Shew_0973, Sbal_1108, Sama_2642, Sputw3181_3070, Ssed_1061)
- potG (Putrescine ABC transporter, ATP-binding protein (TC 3.A.1.11.2)): 12 of 16 genomes (Shewmr4_2917, Shewmr7_2999, Shewana3_3096, SO_1271, Sden_3030, Sfri_3008, Sputcn32_1095, Shew_0974, Sbal_1109, Sama_2641, Sputw3181_3069, Ssed_1062)
- potH (Putrescine ABC transporter, permease protein 1 (TC 3.A.1.11.2)): 12 of 16 genomes (Shewmr4_2916, Shewmr7_2998, Shewana3_3095, SO_1272, Sden_3029, Sfri_3007, Sputcn32_1096, Shew_0975, Sbal_1110, Sama_2640, Sputw3181_3068, Ssed_1063)
- potI (Putrescine ABC transporter, permease protein 2 (TC 3.A.1.11.2)): 12 of 16 genomes (Shewmr4_2915, Shewmr7_2997, Shewana3_3094, SO_1273, Sden_3028, Sfri_3006, Sputcn32_1097, Shew_0976, Sbal_1111, Sama_2639, Sputw3181_3067, Ssed_1064)
- oadG (Oxaloacetate decarboxylase gamma chain (EC 4.1.1.3)): 12 of 16 genomes (Shewmr7_3069, swp_1378, Sfri_1065, Sputcn32_1029, Shew_1219, Sbal_1024, Sama_1051, Sputw3181_3136, Swoo_3337, Spea_1198, Ssed_1320, Shal_1235)
- oadA (Oxaloacetate decarboxylase, alpha chain (EC 4.1.1.3)): 12 of 16 genomes (Shewmr7_3068, swp_1379, Sfri_1066, Sputcn32_1030, Shew_1220, Sbal_1025, Sama_1052, Sputw3181_3135, Swoo_3336, Spea_1199, Ssed_1321, Shal_1236)
- oadB (Oxaloacetate decarboxylase, beta chain (EC 4.1.1.3)): 12 of 16 genomes (Shewmr7_3067, swp_1380, Sfri_1067, Sputcn32_1031, Shew_1221, Sbal_1026, Sama_1053, Sputw3181_3134, Swoo_3335, Spea_1200, Ssed_1322, Shal_1237)
- aprE (Alkaline serine protease): 11 of 16 genomes (Shewmr4_1390, Shewmr7_1455, Shewana3_1443, Sfri_2692, Sputcn32_2477, Shew_2443, Sbal_2779, Sama_2185, Sputw3181_1531, Swoo_3041, Ssed_1611)
- artI (Arginine ABC transporter, substrate-binding protein): 11 of 16 genomes (Shewmr4_3053, Shewmr7_0919, Shewana3_0882, SO_1044, Sputcn32_3027, Shew_3166, Sbal_3392, Sputw3181_0918, Spea_3397, Ssed_3760, Shal_3484)
- artQ (Arginine ABC transporter, permease protein): 11 of 16 genomes (Shewmr4_3054, Shewmr7_0918, Shewana3_0881, SO_1043, Sputcn32_3028, Shew_3165, Sbal_3393, Sputw3181_0917, Spea_3398, Ssed_3761, Shal_3485)
- artM (Arginine ABC transporter, ATP-binding protein): 11 of 16 genomes (Shewmr4_3055, Shewmr7_0917, Shewana3_0880, SO_1042, Sputcn32_3029, Shew_3164, Sbal_3394, Sputw3181_0916, Spea_3399, Ssed_3762, Shal_3486)
- SO0762 (Isochorismate hydrolase (EC 3.3.2.1)): 10 of 16 genomes (Shewmr4_3363, Shewmr7_0590, Shewana3_3533, SO_0762, swp_3957, Sfri_0893, Shew_0845, Swoo_0978, Spea_0832, Shal_0887)
- SO2753 (Prolyl endopeptidase (EC 3.4.21.26)): 9 of 16 genomes (Shewmr4_2373, Shewmr7_2445, Shewana3_2536, SO_2753, Sputcn32_1602, Sbal_1741, Sputw3181_2420, Spea_2569, Shal_1686)
- speF (Ornithine decarboxylase (EC 4.1.1.17)): 8 of 16 genomes (Shewmr4_3667, Shewmr7_0278, Shewana3_3871, SO_0314, Sputcn32_3679, Sbal_4084, Sama_3334, Sputw3181_3821)
- potE (Putrescine/proton symporter, putrescine/ornithine antiporter PotE): 8 of 16 genomes (Shewmr4_3668, Shewmr7_0277, Shewana3_3872, SO_0313, Sputcn32_3680, Sbal_4085, Sama_3335, Sputw3181_3822)
- SO0312 (Predicted outer membrane porin): 8 of 16 genomes (Shewmr4_3669, Shewmr7_0276, Shewana3_3873, SO_0312, Sputcn32_3681, Sbal_4086, Sama_3336, Sputw3181_3823)
- ggt2 (Gamma-glutamyltranspeptidase (EC 2.3.2.2)): 7 of 16 genomes (Shewmr4_2297, Shewmr7_2369, Shewana3_2487, SO_1952, Sputcn32_1667, Sbal_2620, Sputw3181_2358)
- SO4732 (Conserved hypothetical protein): 7 of 16 genomes (Shewmr4_3913, Shewmr7_4005, Shewana3_4118, SO_4732, Sputcn32_3915, Sbal_0045, Sputw3181_0037)
- argE (Acetylornithine deacetylase (EC 3.5.1.16)): 7 of 16 genomes (swp_2054, Shew_0201, Sama_0255, Swoo_0328, Spea_0226, Ssed_4277, Shal_4094)
- mcp(Arg) (Methyl-accepting chemotaxis protein): 6 of 16 genomes (Shewmr7_3758, Shewana3_0264, SO_4466, Sputcn32_0380, Sbal_0274, Sputw3181_0230)
- ilvE (Branched-chain amino acid aminotransferase (EC 2.6.1.42)): 5 of 16 genomes (swp_0361, Shew_0291, Swoo_0444, Spea_0347, Shal_3942)
- pbpG (D-alanyl-D-alanine endopeptidase): 4 of 16 genomes (Shewmr4_0828, Shewmr7_3195, Shewana3_3292, Sden_1095)
- aprE2 (Cold-active alkaline serine protease (EC 3.4.21.62)): 4 of 16 genomes (swp_4207, Swoo_4648, Spea_2300, Shal_0969)
- hisG (ATP phosphoribosyltransferase (EC 2.4.2.17)): 4 of 16 genomes (swp_3001, Sfri_1720, Sama_1941, Swoo_2092)
- hisD (Histidinol dehydrogenase (EC 1.1.1.23)): 4 of 16 genomes (swp_3003, Sfri_1719, Sama_1942, Swoo_2091)
- hisC (Histidinol-phosphate aminotransferase (EC 2.6.1.9)): 4 of 16 genomes (swp_3004, Sfri_1718, Sama_1943, Swoo_2090)
- hisB (Histidinol-phosphatase (EC 3.1.3.15) / Imidazoleglycerol-phosphate dehydratase (EC 4.2.1.19)): 4 of 16 genomes (swp_3005, Sfri_1717, Sama_1944, Swoo_2089)
- hisH (Imidazole glycerol phosphate synthase amidotransferase subunit (EC 2.4.2.-)): 4 of 16 genomes (swp_3006, Sfri_1716, Sama_1945, Swoo_2088)
- hisA (Phosphoribosylformimino-5-aminoimidazole carboxamide ribotide isomerase (EC 5.3.1.16)): 4 of 16 genomes (swp_3007, Sfri_1715, Sama_1946, Swoo_2087)
- hisF (Imidazole glycerol phosphate synthase cyclase subunit (EC 4.1.3.-)): 4 of 16 genomes (swp_3008, Sfri_1714, Sama_1947, Swoo_2082)
- hisI (Phosphoribosyl-AMP cyclohydrolase (EC 3.5.4.19) / Phosphoribosyl-ATP pyrophosphatase (EC 3.6.1.31)): 4 of 16 genomes (swp_3009, Sfri_1713, Sama_1948, Swoo_2081)
- Swoo_0949 (Peptidase U32): 4 of 16 genomes (Swoo_0949, Spea_0764, Ssed_0847, Shal_0816)
- SO1443 (Conserved hypothetical protein): 3 of 16 genomes (Shewmr7_1767, Shewana3_1795, SO_1443)
- SO1915 (Serine protease, subtilase family): 3 of 16 genomes (Shewana3_1690, SO_1915, Sbal_2816)
- SO2306 (Cell division protein FtsK): 3 of 16 genomes (swp_2592, Spea_2233, Shal_2217)
